A compound

[Properties]
  Formula: C40H56O2
  Exact mass: 568.4280
  Mol weight: 568.87

[Reactions]
  1-Hydroxy-1,2-dihydrolycopene <=> this compound (R07834)
  this compound <=> Rhodopinal glucoside (R07843)

[Pathways]
  Carotenoid biosynthesis (map00906)

[Classification]
  Lipids > PR  Prenol lipids > PR01 Isoprenoids > PR0107 C40 isoprenoids (tetraterpenes)

The compound described above: Rhodopinal
KEGG compound C16270

[Cross-references]
  PubChem: 47205578
  LIPIDMAPS: LMPR01070477
  NIKKAJI: J112.626A
